EC 6.3.2.17: tetrahydrofolate synthase (BRENDA) (part 1 of 7)
Reaction: ATP + tetrahydropteroyl-[gamma-Glu]n + L-glutamate = ADP + phosphate + tetrahydropteroyl-[gamma-Glu]n+1
Class: Ligases > Forming carbon-nitrogen bonds > Acid—amino-acid ligases (peptide synthases)
Synonyms: More, Folylpoly-gamma-glutamate synthetase-dihydrofolate synthetase, Synthetase, folylpolyglutamate, Folylpolyglutamate synthetase, Folate polyglutamate synthetase, Formyltetrahydropteroyldiglutamate synthetase, N10-Formyltetrahydropteroyldiglutamate synthetase, Folylpoly-.gamma.-glutamate synthase, Folylpolyglutamyl synthetase, Folylpoly(.gamma.-glutamate) synthase, FPGS, Folylpoly-gamma-glutamate synthetase, Folylpolyglutamate synthase, Tail length regulator, tetrahydrofolylpolyglutamate synthase, tetrahydrofolate:L-glutamate gamma-ligase (ADP-forming), FolC, mFGPS, folyl-gamma-glutamate synthetase, MTHFD1L, PfDHFS-FPGS, folypolyglutamate synthetase, folypolyglutamate synthase, folypoly-gamma-glutamate synthetase, FPGS2, FPGS1, dihydrofolate synthase/folylpolyglutamate synthase, DHFS/FPGS, eFPGS, folylpolyglutamate synthetase 1, 100194131, GRMZM2G393334, folypolyformyl glutamate synthase, AtDFB, cFPGS, mFPGS
BRENDA pathways: folate polyglutamylation; tetrahydrofolate metabolism
KEGG pathways: Folate biosynthesis
MetaCyc pathways: folate polyglutamylation; tetrahydrofolate biosynthesis I; tetrahydrofolate biosynthesis II

Bognar, A.L.; Shane, B. Bacterial folylpoly(gamma-glutamate) synthase-dihydrofolate synthase (1986), Methods Enzymol., 122, 349-359.
Organisms: Corynebacterium sp., Escherichia coli, Lacticaseibacillus casei
Substrates and products: ATP + 5,10-methylene-5,6,7,8-tetrahydrofolic acid + L-glutamate -> ADP + phosphate + 5,10-methylene-5,6,7,8-tetrahydrofolyl-Glu [Lacticaseibacillus casei]; ATP + 5,6,7,8-tetrahydropteroyl-beta-Ala-Glu + L-glutamate -> ADP + phosphate + 5,6,7,8-tetrahydropteroyl-beta-Ala-Glu2 [Corynebacterium sp.]; ATP + 5,6,7,8-tetrahydropteroyl-beta-Ala-Glu + L-glutamate -> ADP + phosphate + 5,6,7,8-tetrahydropteroyl-beta-Ala-Glu2 (ATP in form of MgATP2-) [Corynebacterium sp., Lacticaseibacillus casei]; ATP + 5,6,7,8-tetrahydropteroyl-Glun + Glu -> ADP + phosphate + 5,6,7,8-tetrahydropteroyl-gamma-Glun+1 (n: 1) [Corynebacterium sp., Lacticaseibacillus casei]; enzyme also posseses dihydrofolate synthetase activity [Escherichia coli, Corynebacterium sp.]; no dihydrofolate synthetase activity [Lacticaseibacillus casei]
Metals and ions: K+ (required form maximal activity) [Escherichia coli, Corynebacterium sp., Lacticaseibacillus casei]; K+ (maximal activity at 200 mM) [Escherichia coli, Corynebacterium sp., Lacticaseibacillus casei]; Mg2+ (required) [Escherichia coli, Corynebacterium sp., Lacticaseibacillus casei]
KM: 0.0021 mM for 5,6,7,8-tetrahydropteroyl-Glu [Corynebacterium sp.]; 0.0023 mM for 5,10-methylene-5,6,7,8-tetrahydropteroyl-Glu2 [Lacticaseibacillus casei]; 0.018 mM for ATP [Corynebacterium sp.]; 0.16 mM for 5,6,7,8-tetrahydropteroyl-beta-Ala-Glu (L-Glu) [Corynebacterium sp.]; 0.423 mM for L-Glu [Lacticaseibacillus casei]; 5.6 mM for ATP [Lacticaseibacillus casei]
Specific activity: 0.23 µmol/min/mg [Lacticaseibacillus casei]; 0.57 µmol/min/mg [Corynebacterium sp.]
Subunits: monomer [Escherichia coli, Lacticaseibacillus casei]; monomer (1 * 53000, SDS-PAGE) [Corynebacterium sp.]
Molecular weight: 43000 Da (gel filtration) [Lacticaseibacillus casei]; 51000 Da (gel filtration) [Corynebacterium sp.]; 53000 Da (1 * 53000, SDS-PAGE) [Corynebacterium sp.]
pH optimum: 9.5 [Corynebacterium sp., Lacticaseibacillus casei]
Stability: K+ and phosphate stabilize [Corynebacterium sp., Lacticaseibacillus casei]

Bognar, A.L.; Osborne, C.; Shane, B.; Singer, S.C.; Ferone, R. Folylpoly-gamma-glutamate synthetase-dihydrofolate synthetase. Cloning and high expression of the Escherichia coli folC gene and purification and properties of the gene product (1985), J. Biol. Chem., 260, 5625-5630.
Organisms: Escherichia coli
Protein: high expression
Substrates and products: ATP + 10-formyl-5,6,7,8-tetrahydropteroyl-Glu + Glu -> ADP + phosphate + 10-formyl-5,6,7,8-tetrahydropteroyl-Glu2
KM: 0.014 mM for 10-formyl-5,6,7,8-tetrahydropteroyl-Glu; 0.0665 mM for ATP (reaction with 10-formyl-5,6,7,8-tetrahydropteroyl-Glu + Glu); 0.333 mM for Glu (reaction with 10-formyl-5,6,7,8-tetrahydropteroyl-Glu)
Specific activity: 0.535 µmol/min/mg
Subunits: x * 48000, SDS-PAGE
Molecular weight: 48000 Da (x * 48000, SDS-PAGE)
Cloning: high expression

Shane, B.; Cichowicz, D.J. Folylpoly-gamma-glutamate synthetases: properties and regulation (1983), Adv. Exp. Med. Biol., 163, 149-165.
Organisms: Bacteria, Corynebacterium sp., Cricetulus griseus, Enterococcus faecalis, Lacticaseibacillus casei
Reaction and mechanism: ATP + tetrahydropteroyl-[gamma-Glu]n + L-glutamate = ADP + phosphate + tetrahydropteroyl-[gamma-Glu]n+1 (sequential mechanism) [Corynebacterium sp.]
Substrates and products: ATP + 10-formyl-5,6,7,8-tetrahydropteroyl-Glu + Glu -> ADP + phosphate + 10-formyl-5,6,7,8-tetrahydropteroyl-Glu2 [Corynebacterium sp.]; ATP + 5,10-methylene-5,6,7,8-tetrahydropteroyl-gamma-Glun + Glu -> ADP + phosphate + 5,10-methylene-5,6,7,8-tetrahydropteroyl-gamma-Glun+1 (n: 3) [Corynebacterium sp., Lacticaseibacillus casei]; ATP + 5,10-methylene-5,6,7,8-tetrahydropteroyl-gamma-Glun + Glu -> ADP + phosphate + 5,10-methylene-5,6,7,8-tetrahydropteroyl-gamma-Glun+1 (n: 2) [Corynebacterium sp., Lacticaseibacillus casei]; ATP + 5,10-methylene-5,6,7,8-tetrahydropteroyl-gamma-Glun + Glu -> ADP + phosphate + 5,10-methylene-5,6,7,8-tetrahydropteroyl-gamma-Glun+1 (n:1) [Corynebacterium sp.]; ATP + 5,6,7,8-tetrahydropteroyl-beta-Ala-L-Glu + L-Glu -> ADP + phosphate + 5,6,7,8-tetrahydropteroyl-beta-Ala-L-Glu2 [Corynebacterium sp.]; ATP + 5,6,7,8-tetrahydropteroyl-Glun + Glu -> ADP + phosphate + 5,6,7,8-tetrahydropteroyl-gamma-Glun+1 (n: 1) [Corynebacterium sp., Lacticaseibacillus casei]; ATP + 5-methyl-5,6,7,8-tetrahydropteroyl-gamma-Glun + Glu -> ADP + phosphate + 5-methyl-5,6,7,8-tetrahydropteroyl-gamma-Glun+1 [Lacticaseibacillus casei]; ATP + 5-methyl-5,6,7,8-tetrahydropteroyl-gamma-Glun + Glu -> ADP + phosphate + 5-methyl-5,6,7,8-tetrahydropteroyl-gamma-Glun+1 (n: 1) [Corynebacterium sp.]; ATP + 7,8-dihydropteroate + Glu -> ADP + phosphate + 7,8-dihydropteroyl-Glu [Corynebacterium sp.]; ATP + aminopterin + Glu -> ADP + phosphate + aminopteryl-Glu [Corynebacterium sp., Lacticaseibacillus casei]; ATP + L-homocysteate + Glu -> ADP + phosphate + (6RS)-5-methyl-H4-homofolyl-Glu [Corynebacterium sp.]; ATP + tetrahydroaminopterin + Glu -> ADP + phosphate + tetrahydroaminopteryl-Glu [Corynebacterium sp.]; CTP + 5,6,7,8-tetrahydropteroyl-Glu + Glu -> CDP + phosphate + 5,6,7,8-tetrahydropteroyl-Glu2 (at 13% of the activity relative to ATP) [Corynebacterium sp.]; dATP + 5,6,7,8-tetrahydropteroyl-Glu + Glu -> dADP + phosphate + 5,6,7,8-tetrahydropteroyl-Glu2 (as effective as ATP) [Corynebacterium sp.]; enzyme also posseses dihydrofolate synthetase activity [Corynebacterium sp.]; uses 5,10-methylenen-5,6,7,8-tetrahydropteroylpolyglutamate as the preferred, and sometimes only polyglutamate substrate [Bacteria]; monoglutamyl form and polyglutamyl forms of 5,6,7,8-tetrahydropteroate are the preferred substrates [Cricetulus griseus]; UTP + 5,6,7,8-tetrahydropteroyl-Glu + Glu -> UDP + phosphate + 5,6,7,8-tetrahydropteroyl-Glu2 [Corynebacterium sp.]
Metals and ions: K+ (absolutely dependent on monovalent cation, K+ is most effective) [Corynebacterium sp., Lacticaseibacillus casei]; K+ (maximal activity at 200 mM) [Corynebacterium sp., Lacticaseibacillus casei]; Mg2+ (required) [Corynebacterium sp., Lacticaseibacillus casei]
Inhibitors (-): ADP [Corynebacterium sp., Lacticaseibacillus casei]; AMP [Corynebacterium sp.]; beta,gamma-methylene-ATP [Corynebacterium sp., Lacticaseibacillus casei]; L-Homocysteate [Corynebacterium sp.]; phosphate [Corynebacterium sp., Lacticaseibacillus casei]
KM: 0.0021 mM for 5,6,7,8-tetrahydropteroyl-Glu [Corynebacterium sp.]; 0.018 mM for 5,6,7,8-tetrahydropteroyl-beta-Ala-L-Glu [Corynebacterium sp.]; 0.16 mM for 5,6,7,8-tetrahydropteroyl-beta-Ala-L-Glu (L-Glu) [Corynebacterium sp.]
Specific activity: 0.57 µmol/min/mg [Corynebacterium sp.]
Subunits: monomer [Lacticaseibacillus casei]; monomer (1 * 53000, SDS-PAGE) [Corynebacterium sp.]
Molecular weight: 53000 Da (1 * 53000, SDS-PAGE) [Corynebacterium sp.]
pH optimum: 9.5-10 [Corynebacterium sp.]
pH range: 8-10 (8: 20% of maximal activity, 9.5-10: maximal activity) [Corynebacterium sp.]
Storage: -20°C or -196°C, 50 mM potassium phosphate buffer, pH 7, 50 mM KCl, 30% DMSO [Corynebacterium sp.]

Clarke, L.; Waxman, D.J. Human liver folylpolyglutamate synthetase: biochemical characterization and interactions with folates and folate antagonists (1987), Arch. Biochem. Biophys., 256, 585-596.
Organisms: Homo sapiens, Oryctolagus cuniculus
Substrates and products: ADP + methotrexate-Glu3 + phosphate -> ATP + methotrexate-Glu2 + L-glutamate [Homo sapiens]; ADP + methotrexate-Glu4 + phosphate -> ATP + methotrexate-Glu3 + L-glutamate [Homo sapiens]; ATP + 5,6,7,8-tetrahydropteroyl-Glun + Glu -> ADP + phosphate + 5,6,7,8-tetrahydropteroyl-gamma-Glun+1 [Homo sapiens]; ATP + aminopterin + Glu -> ADP + phosphate + aminopteryl-Glu [Homo sapiens]; ATP + methotrexate + Glu -> ADP + phosphate + methotrexyl-Glu [Homo sapiens]; ATP + methotrexate-Glu + L-glutamate -> ADP + methotrexate-Glu2 + phosphate [Homo sapiens]; ATP + methotrexate-Glun + Glu -> ADP + phosphate + methotrexyl-Glun+1 (n: 3) [Homo sapiens]; ATP + methotrexate-Glun + Glu -> ADP + phosphate + methotrexyl-Glun+1 (n: 5) [Homo sapiens]; ATP + methotrexate-Glun + Glu -> ADP + phosphate + methotrexyl-Glun+1 (n:4) [Homo sapiens]; ATP + methotrexate-Glun + Glu -> ADP + phosphate + methotrexyl-Glun+1 (n: 2) [Homo sapiens]; ATP + pteroyl-Glu + Glu -> ADP + phosphate + pteroylmonoglutamyl-Glu (n: 1, i.e. pteroylmonoglutamate, folic acid) [Homo sapiens]; dATP + aminopterin + Glu -> dADP + phosphate + aminopteryl-Glu (112% of the activity relative to ATP) [Homo sapiens]; dGTP + aminopterin + Glu -> dGDP + phosphate + aminopteryl-Glu (37% of the activity relative to ATP) [Homo sapiens]
Metals and ions: K+ (required form maximal activity) [Homo sapiens]; K+ (Km: 1.6 mM) [Homo sapiens]; Mg2+ (required) [Homo sapiens]; Mg2+ (Km: 3.7 mM) [Homo sapiens]; NaHCO3 (activates) [Homo sapiens]
Activators (+): 2-mercaptoethanol (45 mM: 3.5fold enhancement of activity, 200 mM: 25% decrease in activity) [Homo sapiens]
KM: 0.0043 mM for aminopterin [Homo sapiens]; 0.011 mM for methotrexate-Glu4 (methotrexate-Glu5) [Homo sapiens]; 0.02 mM for methotrexate-Glu3 [Homo sapiens]; 0.029 mM for methotrexate-Glu2 [Homo sapiens]; 0.054 mM for methotrexate [Homo sapiens]; 0.25 mM for ATP (reaction with aminopterin + ATP) [Homo sapiens]; 1.2 mM for L-Glu (reaction with aminopterin + ATP) [Homo sapiens]
Localisation: cytosol [Homo sapiens]
Source tissue: liver [Homo sapiens]
pH optimum: 8.2-8.4 [Homo sapiens]
pH range: 7.5-9 (about 50% of maximal activity at pH 7.5 and 9) [Homo sapiens]
Temperature range: 40 °C (negligible activity at 0°C and above 40°C) [Homo sapiens]
Thermal stability: 37 °C (t1/2: 8 min, in absence of ATP, t1/2: 38 min, stabilized by 5 mM ATP) [Homo sapiens]; 37 °C (t1/2: 68 min, in absence of ATP) [Oryctolagus cuniculus]
Stability: 2-mercaptoethanol enhances stabilization provided by ATP. ATP stabilizes against heat inactivation [Homo sapiens]

Clarke, L.; Rosowsky, A.; Waxman, D.J. Inhibition of human liver folylpolyglutamate synthetase by non-gamma-glutamylatable antifolate analogs (1987), Mol. Pharmacol., 31, 122-127.
Organisms: Homo sapiens
Inhibitors (-): Non-gamma-glutamylatable antifolate analogs (aminopterin analogs are better inhibitors than their methotrexate counterparts)
Source tissue: liver

Cook, J.D.; Cichowicz, D.J.; George, S.; Lawler, A.; Shane, B. Mammalian folylpoly-gamma-glutamate synthetase. 4. In vitro and in vivo metabolism of folates and analogues and regulation of folate homeostasis (1987), Biochemistry, 26, 530-539.
Organisms: Cricetulus griseus, Sus scrofa
Protein: hog [Sus scrofa]
Substrates and products: ATP + 10-formyl-5,6,7,8-tetrahydropteroyl-Glu + Glu -> ADP + phosphate + 10-formyl-5,6,7,8-tetrahydropteroyl-Glu2 [Sus scrofa]; ATP + 5,10-methylene-5,6,7,8-tetrahydropteroyl-gamma-Glun + Glu -> ADP + phosphate + 5,10-methylene-5,6,7,8-tetrahydropteroyl-gamma-Glun+1 (n: 5) [Sus scrofa]; ATP + 5,10-methylene-5,6,7,8-tetrahydropteroyl-gamma-Glun + Glu -> ADP + phosphate + 5,10-methylene-5,6,7,8-tetrahydropteroyl-gamma-Glun+1 (n: 7) [Sus scrofa]; ATP + 5,10-methylene-5,6,7,8-tetrahydropteroyl-gamma-Glun + Glu -> ADP + phosphate + 5,10-methylene-5,6,7,8-tetrahydropteroyl-gamma-Glun+1 (n: 6) [Sus scrofa]; ATP + 5,10-methylene-5,6,7,8-tetrahydropteroyl-gamma-Glun + Glu -> ADP + phosphate + 5,10-methylene-5,6,7,8-tetrahydropteroyl-gamma-Glun+1 (n:1) [Sus scrofa]; ATP + 5,6,7,8-tetrahydropteroyl-4-aminobutanoyl-Glu + Glu -> ADP + phosphate + 5,6,7,8-tetrahydropteroyl-4-aminobutanoyl-Glun (product: n: 3-5) [Sus scrofa]; ATP + 5,6,7,8-tetrahydropteroyl-Glun + Glu -> ADP + phosphate + 5,6,7,8-tetrahydropteroyl-gamma-Glun+1 (n: 3) [Sus scrofa]; ATP + 5,6,7,8-tetrahydropteroyl-Glun + Glu -> ADP + phosphate + 5,6,7,8-tetrahydropteroyl-gamma-Glun+1 (n: 5) [Sus scrofa]; ATP + 5,6,7,8-tetrahydropteroyl-Glun + Glu -> ADP + phosphate + 5,6,7,8-tetrahydropteroyl-gamma-Glun+1 (n: 2) [Sus scrofa]; ATP + 5,6,7,8-tetrahydropteroyl-Glun + Glu -> ADP + phosphate + 5,6,7,8-tetrahydropteroyl-gamma-Glun+1 (n: 1) [Sus scrofa]; ATP + 5,6,7,8-tetrahydropteroyl-Glun + Glu -> ADP + phosphate + 5,6,7,8-tetrahydropteroyl-gamma-Glun+1 (n: 4) [Sus scrofa]; ATP + 5,6,7,8-tetrahydropteroyl-Glun + Glu -> ADP + phosphate + 5,6,7,8-tetrahydropteroyl-gamma-Glun+1 (n: 7) [Sus scrofa]; ATP + 5,6,7,8-tetrahydropteroyl-Glun + Glu -> ADP + phosphate + 5,6,7,8-tetrahydropteroyl-gamma-Glun+1 (n: 6) [Sus scrofa]; ATP + 5-methyl-5,6,7,8-tetrahydropteroyl-gamma-Glun + Glu -> ADP + phosphate + 5-methyl-5,6,7,8-tetrahydropteroyl-gamma-Glun+1 (n: 2) [Sus scrofa]; ATP + 5-methyl-5,6,7,8-tetrahydropteroyl-gamma-Glun + Glu -> ADP + phosphate + 5-methyl-5,6,7,8-tetrahydropteroyl-gamma-Glun+1 (n: 1) [Sus scrofa]; ATP + 7,8-dihydropteroyl-4-aminobutanoyl-Glu + Glu -> ADP + phosphate + 7,8-dihydropteroyl-4-aminobutanoyl-Glun (product: n: 3-5) [Sus scrofa]; ATP + 7,8-dihydropteroyl-Glun + Glu -> ADP + phosphate + 7,8-dihydropteroyl-Glun+1 (n: 5) [Sus scrofa]; ATP + 7,8-dihydropteroyl-Glun + Glu -> ADP + phosphate + 7,8-dihydropteroyl-Glun+1 (n: 2) [Sus scrofa]; ATP + 7,8-dihydropteroyl-Glun + Glu -> ADP + phosphate + 7,8-dihydropteroyl-Glun+1 (n: 1) [Sus scrofa]; ATP + aminopterin + Glu -> ADP + phosphate + aminopteryl-Glu (product: products with a glutamate chain length of 2-4 are formed) [Sus scrofa]; ATP + dihydroaminopterin + Glu -> ADP + phosphate + dihydroaminopteryl-Glu [Sus scrofa]; ATP + homofolate + Glu -> ADP + phosphate + L-homocysteyl-Glu [Sus scrofa]; ATP + methotrexate + Glu -> ADP + phosphate + methotrexyl-Glu [Sus scrofa]; ATP + pteroyl-Glu + Glu -> ADP + phosphate + pteroylmonoglutamyl-Glu (n: 1, i.e. pteroylmonoglutamate, folic acid) [Sus scrofa]
Inhibitors (-): 5,6,7,8-Tetrahydropteroyl-Orn (inhibits reaction with 5,6,7,8-tetrahydropteroyl-Glu + ATP and pteroylmonoglutamate + ATP) [Sus scrofa]; aminopterin (inhibits reaction with pteroylmonoglutamate + ATP) [Sus scrofa]
Source tissue: liver [Sus scrofa]; ovary [Cricetulus griseus]

George, S.; Cichowicz, D.J.; Shane, B. Mammalian folylpoly-gamma-glutamate synthetase. 3. Specificity of folate analogues (1987), Biochemistry, 26, 522-529.
Organisms: Sus scrofa
Protein: hog
Substrates and products: ATP + (6RS)-5-methyl-H4-homofolate + Glu -> ADP + phosphate + homofolyl-Glun; ATP + 5,6,7,8-tetrahydropteroyl-4-aminobutanoyl-Glu + Glu -> ADP + phosphate + 5,6,7,8-tetrahydropteroyl-4-aminobutanoyl-Glun; ATP + 5,6,7,8-tetrahydropteroyl-Glun + Glu -> ADP + phosphate + 5,6,7,8-tetrahydropteroyl-gamma-Glun+1 (n: 1); ATP + 5-methyl-H4-homofolate + L-glutamate -> ADP + phosphate + 5-methyl-H4-homofolyl-Glu; ATP + 7,8-dihydropteroate + Glu -> ADP + phosphate + 7,8-dihydropteroyl-Glu; ATP + 7,8-dihydropteroyl-(4-aminobutanoyl)-Glu + Glu -> ADP + phosphate + 7,8-dihydropteroyl-(4-aminobutanoyl)-Glu2; ATP + 7,8-dihydropteroyl-(5-aminovaleryl)-Glu + Glu -> ADP + phosphate + 7,8-dihydropteroyl-(5-aminovaleryl)-Glu2; ATP + 7,8-dihydropteroyl-beta-Ala-Glu + Glu -> ADP + phosphate + 7,8-dihydropteroyl-beta-Ala-Glu2; ATP + 7,8-dihydropteroyl-Glun + Glu -> ADP + phosphate + 7,8-dihydropteroyl-Glun+1 (n: 2); ATP + 7,8-dihydropteroyl-Glun + Glu -> ADP + phosphate + 7,8-dihydropteroyl-Glun+1 (n: 1); ATP + 9-methylpteroyl-L-glutamic acid + Glu -> ADP + phosphate + 9-methylpteroyldiglutamate; ATP + aminopterin + Glu -> ADP + phosphate + aminopteryl-Glu; ATP + dihydroaminopterin + Glu -> ADP + phosphate + dihydroaminopteryl-Glu; ATP + homofolate + Glu -> ADP + phosphate + L-homocysteyl-Glu; ATP + methotrexate + Glu -> ADP + phosphate + methotrexyl-Glu; ATP + pteroyl-(4-aminobutanoyl)-Glu + Glu -> ADP + phosphate + pteroyl-(4-aminobutanoyl)-Glu2; ATP + pteroyl-(5-aminopentanoyl)-Glu + Glu -> ADP + phosphate + pteroyl-(5-aminopentanoyl)-Glu2; ATP + pteroyl-beta-Ala-Glu + Glu -> ADP + phosphate + pteroyl-beta-Ala-Glu2; ATP + pteroyl-Glu + Glu -> ADP + phosphate + pteroylmonoglutamyl-Glu (n: 1, i.e. pteroylmonoglutamate, folic acid)
Inhibitors (-): 5,6,7,8-Tetrahydropteroyl-Orn; Folate analogs
KM: 0.0026 mM for 7,8-dihydropteroyl-Glu2; 0.0034 mM for 5,6,7,8-tetrahydropteroyl-Glu2; 0.005 mM for 7,8-dihydropteroyl-Glu; 0.0073 mM for dihydroaminopterin; 0.0077 mM for 5,6,7,8-tetrahydropteroyl-Glu; 0.012 mM for 7,8-dihydropteroyl-(4-aminobutanoyl)-Glu; 0.021 mM for aminopterin; 0.022 mM for 7,8-dihydropteroyl-(5-aminopentanoyl)-Glu; 0.062 mM for pteroylmonoglutamyl-Glu; 0.074 mM for 5,6,7,8-tetrahydropteroyl-(4-aminobutanoyl)-Glu; 0.076 mM for 7,8-dihydropteroyl-beta-Ala-Glu; 0.093 mM for pteroylmonoglutamate; 0.138 mM for methotrexate; 0.163 mM for 5,6,7,8-tetrahydropteroyl-Glu; 0.444 mM for 5-methyl-H4-homofolate; 0.69 mM for pteroyl-beta-Ala-Glu; 0.81 mM for pteroyl-(4-aminobutanoyl)-Glu; 1.09 mM for pteroyl-(5-aminopentanoyl)-Glu
Source tissue: liver

Cichowicz, D.J.; Shane, B. Mammalian folylpoly-gamma-glutamate synthetase. 2. Substrate specificity and kinetic properties (1987), Biochemistry, 26, 513-521.
Organisms: Sus scrofa
Protein: hog
Reaction and mechanism: ATP + tetrahydropteroyl-[gamma-Glu]n + L-glutamate = ADP + phosphate + tetrahydropteroyl-[gamma-Glu]n+1 (ordered ter-ter mechanism with MgATP binding first, folate second and Glu last)
Substrates and products: ATP + (6S)-5,6,7,8-tetrahydropteroylglutamate + L-glutamate -> ADP + phosphate + (6S)-5,6,7,8-tetrahydropteroyl-Glu2; ATP + 10-formyl-5,6,7,8-tetrahydropteroyl-Glu + Glu -> ADP + phosphate + 10-formyl-5,6,7,8-tetrahydropteroyl-Glu2; ATP + 5,10-methylene-5,6,7,8-tetrahydropteroyl-gamma-Glun + Glu -> ADP + phosphate + 5,10-methylene-5,6,7,8-tetrahydropteroyl-gamma-Glun+1 (n:1); ATP + 5,10-methylene-5,6,7,8-tetrahydropteroyl-Glu + L-Glu -> ADP + phosphate + 5,10-methylene-5,6,7,8-tetrahydropteroyl-gamma-Glu2; ATP + 5,6,7,8-tetrahydropteroyl-Glu3 + L-glutamate -> ADP + phosphate + 5,6,7,8-tetrahydropteroyl-gamma-Glu4; ATP + 5,6,7,8-tetrahydropteroyl-Glu4 + L-glutamate -> ADP + phosphate + 5,6,7,8-tetrahydropteroyl-gamma-Glu5; ATP + 5,6,7,8-tetrahydropteroyl-Glu5 + L-glutamate -> ADP + phosphate + 5,6,7,8-tetrahydropteroyl-gamma-Glu6; ATP + 5,6,7,8-tetrahydropteroyl-Glun + Glu -> ADP + phosphate + 5,6,7,8-tetrahydropteroyl-gamma-Glun+1 (n: 3); ATP + 5,6,7,8-tetrahydropteroyl-Glun + Glu -> ADP + phosphate + 5,6,7,8-tetrahydropteroyl-gamma-Glun+1 (n: 5); ATP + 5,6,7,8-tetrahydropteroyl-Glun + Glu -> ADP + phosphate + 5,6,7,8-tetrahydropteroyl-gamma-Glun+1 (n: 2); ATP + 5,6,7,8-tetrahydropteroyl-Glun + Glu -> ADP + phosphate + 5,6,7,8-tetrahydropteroyl-gamma-Glun+1 (n: 7); ATP + 5-formyl-5,6,7,8-tetrahydropteroyl-gamma-Glun + Glu -> ADP + phosphate + 5-formyl-5,6,7,8-tetrahydropteroyl-gamma-Glu2; ATP + 5-methyl-5,6,7,8-tetrahydropteroyl-gamma-Glun + Glu -> ADP + phosphate + 5-methyl-5,6,7,8-tetrahydropteroyl-gamma-Glun+1 (n: 1); ATP + 7,8-dihydropteroate + Glu -> ADP + phosphate + 7,8-dihydropteroyl-Glu; ATP + 7,8-dihydropteroyl-Glun + Glu -> ADP + phosphate + 7,8-dihydropteroyl-Glun+1 (n: 5); ATP + 7,8-dihydropteroyl-Glun + Glu -> ADP + phosphate + 7,8-dihydropteroyl-Glun+1 (n: 2); ATP + aminopterin + Glu -> ADP + phosphate + aminopteryl-Glu; ATP + methotrexate + Glu -> ADP + phosphate + methotrexyl-Glu; ATP + pteroyl-Glu + Glu -> ADP + phosphate + pteroylmonoglutamyl-Glu (n: 3); ATP + pteroyl-Glu + Glu -> ADP + phosphate + pteroylmonoglutamyl-Glu (n: 5); ATP + pteroyl-Glu + Glu -> ADP + phosphate + pteroylmonoglutamyl-Glu (n: 2); ATP + pteroyl-Glu + Glu -> ADP + phosphate + pteroylmonoglutamyl-Glu (n: 4); ATP + pteroyl-Glu + Glu -> ADP + phosphate + pteroylmonoglutamyl-Glu (n: 7); ATP + pteroyl-Glu + Glu -> ADP + phosphate + pteroylmonoglutamyl-Glu (n: 6); ATP + pteroyl-Glu + Glu -> ADP + phosphate + pteroylmonoglutamyl-Glu (n: 1, i.e. pteroylmonoglutamate, folic acid); ATP + pteroyl-Glu3 + L-glutamate -> ADP + phosphate + pteroyl-Glu4; dATP + 5,6,7,8-tetrahydropteroyl-Glu + Glu -> dADP + phosphate + 5,6,7,8-tetrahydropteroyl-Glu2; ITP + 5,6,7,8-tetrahydropteroyl-Glu + Glu -> IDP + phosphate + 5,6,7,8-tetrahydropteroyl-Glu2; UTP + 5,6,7,8-tetrahydropteroyl-Glu + Glu -> UDP + phosphate + 5,6,7,8-tetrahydropteroyl-Glu2
Inhibitors (-): 4-threo-Fluoroglutamate (prevents or severly retards further addition of Glu); adenosine 5'-O-(3-thiotriphosphate); ADP; aminopterin; AMP; ATP4-; beta,gamma-Imido-ATP; beta,gamma-methylene-ATP; diphosphate (weak, competitive with respect to MgATP2-); L-Homocysteate (prevents or severly retards further addition of Glu); P1,P5-di(adenosine-5')pentaphosphate; phosphate (competitive with respect to MgATP2-)
KM: 0.0011 mM for 5,6,7,8-tetrahydropteroyl-Glu3 (5,6,7,8-tetrahydropteroyl-Glu5); 0.002 mM for 5,6,7,8-tetrahydropteroyl-Glu4; 0.0022 mM for 10-formyl-5,6,7,8-tetrahydropteroyl-Glu; 0.0026 mM for 7,8-dihydropteroyl-Glu2; 0.0027 mM for 5,6,7,8-tetrahydropteroyl-Glu5; 0.0034 mM for 5,6,7,8-tetrahydropteroyl-Glu2; 0.005 mM for 7,8-dihydropteroyl-Glu; 0.006 mM for 5,6,7,8-tetrahydropteroyl-Glu; 0.0077 mM for 5,6,7,8-tetrahydropteroyl-Glu; 0.01 mM for ATP (reaction with 5,6,7,8-tetrahydropteroyl-Glu + ATP); 0.017 mM for aminopterin; 0.05 mM for dATP (reaction with 5,6,7,8-tetrahydropteroyl-Glu + ATP); 0.054 mM for methotrexate (5-methyl-5,6,7,8-tetrahydrpteroyl-Glu); 0.057 mM for 5,10-methylene-5,6,7,8-tetrahydropteroyl-Glu; 0.062 mM for pteroylmonoglutamyl-Glu (pteroyl-Glu2); 0.115 mM for pteroyl-Glu; 0.119 mM for pteroyl-Glu3; 0.136 mM for ITP (reaction with 5,6,7,8-tetrahydropteroyl-Glu + ATP); 0.19 mM for UTP (reaction with 5,6,7,8-tetrahydropteroyl-Glu + ATP); 0.336 mM for 5,6,7,8-tetrahydropteroyl-Glu; 0.346 mM for Glu (reaction with 5,6,7,8-tetrahydropteroyl-Glu + ATP); 0.962 mM for pteroylglutamate
kcat: 1.7 s-1 for L-Glu; 2 s-1 for aminopterin
Source tissue: liver

Cichowicz, D.J.; Shane, B. Mammalian folylpoly-gamma-glutamate synthetase. 1. Purification and general properties of the hog liver enzyme (1987), Biochemistry, 26, 504-512.
Organisms: Sus scrofa
Protein: hog
Substrates and products: ATP + 5,6,7,8-tetrahydropteroyl-Glun + Glu -> ADP + phosphate + 5,6,7,8-tetrahydropteroyl-gamma-Glun+1 (n: 1); ATP + 7,8-dihydropteroate + Glu -> ADP + phosphate + 7,8-dihydropteroyl-Glu; ATP + 7,8-dihydropteroyl-Glun + Glu -> ADP + phosphate + 7,8-dihydropteroyl-Glun+1 (n: 1); ATP + aminopterin + Glu -> ADP + phosphate + aminopteryl-Glu
Metals and ions: K+ (absolutely dependent on monovalent cation, K+ is most effective); K+ (inhibition at high concentrations); Mg2+ (required); Mg2+ (in presence of 0.1 mM ATP, maximal activity at 2 mM Mg2+); Mn2+ (supports activity, at 1 mM 68% of the activity obtained with Mg2+); NH4+ (stimulates to a lesser extent than K+); NH4+ (inhibition by high concentrations); Rb+ (absolute requirement for monovalent cation is met by, inhibition at high concentrations)
Activators (+): 2-mercaptoethanol (maximal stimulation at 25 mM); 2-mercaptoethanol (inhbibition above 100 mM); dithiothreitol (maximal stimulation at 2.5 mM); Reducing agents (absolutely dependent on); Reducing agents (beta-mercaptoethanol or DTT)
Inhibitors (-): K+ (required at low concentration, inhibition at high concentration); NH4+ (required at low concentration, inhibition at high concentration); Rb+ (required at low concentration, inhibition at high concentration)
KM: 0.01 mM for ATP (ATP); 0.332 mM for Glu
Specific activity: 0.465 µmol/min/mg
Source tissue: liver
pH optimum: 9.4
Purification: two forms

Shane, B. Folylpoly-gamma-glutamate synthetase (1986), Chem. Biol. Pteridines, Proc. Int. Symp. Pteridines Folic Acid Deriv. Chem. Biol. Clin. Aspects, , 719-728.
Organisms: Corynebacterium sp., Escherichia coli, Lacticaseibacillus casei, Sus scrofa
Protein: hog [Sus scrofa]
Substrates and products: ATP + (6S)-5,6,7,8-tetrahydropteroylglutamate + L-glutamate -> ADP + phosphate + (6S)-5,6,7,8-tetrahydropteroyl-Glu2 [Sus scrofa]; ATP + 10-formyl-5,6,7,8-tetrahydropteroyl-Glu + Glu -> ADP + phosphate + 10-formyl-5,6,7,8-tetrahydropteroyl-Glu2 [Escherichia coli, Sus scrofa, Corynebacterium sp.]; ATP + 5,10-methylene-5,6,7,8-tetrahydropteroyl-gamma-Glun + Glu -> ADP + phosphate + 5,10-methylene-5,6,7,8-tetrahydropteroyl-gamma-Glun+1 [Sus scrofa, Corynebacterium sp., Lacticaseibacillus casei]; ATP + 5,10-methylene-5,6,7,8-tetrahydropteroyl-Glu + L-glutamate -> ADP + phosphate + 5,10-methylene-5,6,7,8-tetrahydropteroyl-Glu2 [Sus scrofa]; ATP + 5,6,7,8-tetrahydropteroyl-Glu3 + L-glutamate -> ADP + phosphate + 5,6,7,8-tetrahydropteroyl-Glu4 [Sus scrofa]; ATP + 5,6,7,8-tetrahydropteroyl-Glu4 + L-glutamate -> ADP + phosphate + 5,6,7,8-tetrahydropteroyl-Glu5 [Sus scrofa]; ATP + 5,6,7,8-tetrahydropteroyl-Glu5 + L-glutamate -> ADP + phosphate + 5,6,7,8-tetrahydropteroyl-Glu6 [Sus scrofa]; ATP + 5,6,7,8-tetrahydropteroyl-Glun + Glu -> ADP + phosphate + 5,6,7,8-tetrahydropteroyl-gamma-Glun+1 (n: 3) [Sus scrofa, Lacticaseibacillus casei]; ATP + 5,6,7,8-tetrahydropteroyl-Glun + Glu -> ADP + phosphate + 5,6,7,8-tetrahydropteroyl-gamma-Glun+1 (n: 5) [Sus scrofa]; ATP + 5,6,7,8-tetrahydropteroyl-Glun + Glu -> ADP + phosphate + 5,6,7,8-tetrahydropteroyl-gamma-Glun+1 (n: 2) [Sus scrofa, Lacticaseibacillus casei]; ATP + 5,6,7,8-tetrahydropteroyl-Glun + Glu -> ADP + phosphate + 5,6,7,8-tetrahydropteroyl-gamma-Glun+1 (n: 1) [Sus scrofa, Corynebacterium sp., Lacticaseibacillus casei]; ATP + 5,6,7,8-tetrahydropteroyl-Glun + Glu -> ADP + phosphate + 5,6,7,8-tetrahydropteroyl-gamma-Glun+1 (n: 4) [Sus scrofa]; ATP + 5-methyl-5,6,7,8-tetrahydropteroyl-gamma-Glun + Glu -> ADP + phosphate + 5-methyl-5,6,7,8-tetrahydropteroyl-gamma-Glun+1 [Lacticaseibacillus casei]; ATP + 5-methyl-5,6,7,8-tetrahydropteroyl-gamma-Glun + Glu -> ADP + phosphate + 5-methyl-5,6,7,8-tetrahydropteroyl-gamma-Glun+1 (n: 1) [Sus scrofa, Corynebacterium sp.]; ATP + 7,8-dihydropteroate + Glu -> ADP + phosphate + 7,8-dihydropteroyl-Glu [Sus scrofa]; ATP + 7,8-dihydropteroyl-Glun + Glu -> ADP + phosphate + 7,8-dihydropteroyl-Glun+1 (n: 2) [Sus scrofa]; ATP + 7,8-dihydropteroyl-Glun + Glu -> ADP + phosphate + 7,8-dihydropteroyl-Glun+1 (n: 1) [Sus scrofa, Lacticaseibacillus casei]; ATP + methotrexate + Glu -> ADP + phosphate + methotrexyl-Glu [Sus scrofa]; ATP + pteroyl-Glu + Glu -> ADP + phosphate + pteroylmonoglutamyl-Glu (n: 3) [Sus scrofa]; ATP + pteroyl-Glu + Glu -> ADP + phosphate + pteroylmonoglutamyl-Glu (n: 2) [Sus scrofa, Lacticaseibacillus casei]; ATP + pteroyl-Glu + Glu -> ADP + phosphate + pteroylmonoglutamyl-Glu (n: 1, i.e. pteroylmonoglutamate, folic acid) [Sus scrofa, Lacticaseibacillus casei]; ATP + pteroyl-Glu3 + L-glutamate -> ADP + phosphate + pteroyl-Glu4 [Sus scrofa]; enzyme also posseses dihydrofolate synthetase activity [Escherichia coli, Corynebacterium sp.]; no dihydrofolate synthetase activity [Sus scrofa, Lacticaseibacillus casei]
Metals and ions: K+ (required form maximal activity) [Escherichia coli, Sus scrofa, Corynebacterium sp., Lacticaseibacillus casei]; K+ (absolutely dependent on monovalent cation, K+ is most effective) [Escherichia coli, Sus scrofa, Corynebacterium sp., Lacticaseibacillus casei]; K+ (maximal activity at 200 mM) [Escherichia coli, Sus scrofa, Corynebacterium sp., Lacticaseibacillus casei]; Mg2+ (required) [Escherichia coli, Sus scrofa, Corynebacterium sp., Lacticaseibacillus casei]; Mn2+ [Corynebacterium sp.]; Mn2+ (activates) [Sus scrofa, Lacticaseibacillus casei]
Activators (+): Reducing agents (absolutely dependent on) [Sus scrofa]; Reducing agents (beta-mercaptoethanol or DTT) [Sus scrofa]
KM: 0.0011 mM for 5,6,7,8-tetrahydropteroyl-Glu3 (5,6,7,8-tetrahydropteroyl-Glu5) [Sus scrofa]; 0.002 mM for 5,6,7,8-tetrahydropteroyl-Glu4 [Sus scrofa]; 0.0022 mM for 10-formyl-5,6,7,8-tetrahydropteroyl-Glu [Sus scrofa]; 0.0026 mM for 7,8-dihydropteroyl-Glu2 [Sus scrofa]; 0.0027 mM for 5,6,7,8-tetrahydropteroyl-Glu5 [Sus scrofa]; 0.0034 mM for 5,6,7,8-tetrahydropteroyl-Glu2 [Sus scrofa]; 0.005 mM for 7,8-dihydropteroyl-Glu [Sus scrofa]; 0.0077 mM for 5,6,7,8-tetrahydropteroyl-Glu [Sus scrofa]; 0.054 mM for methotrexate (5-methyl-5,6,7,8-tetrahydrpteroyl-Glu) [Sus scrofa]; 0.057 mM for 5,10-methylene-5,6,7,8-tetrahydropteroyl-Glu [Sus scrofa]; 0.062 mM for pteroylmonoglutamyl-Glu [Sus scrofa]; 0.093 mM for pteroylmonoglutamate [Sus scrofa]; 0.119 mM for pteroyl-Glu3 [Sus scrofa]
Source tissue: liver [Sus scrofa]
Subunits: monomer (1 * 62000, SDS-PAGE) [Sus scrofa]; monomer (1 * 53000, SDS-PAGE) [Corynebacterium sp.]; monomer (1 * 43000, SDS-PAGE) [Lacticaseibacillus casei]; monomer (1 * 47000, SDS-PAGE) [Escherichia coli]
Molecular weight: 43000 Da (gel filtration) [Lacticaseibacillus casei]; 46000 Da (gel filtration) [Escherichia coli]; 47000 Da (1 * 47000, SDS-PAGE) [Escherichia coli]; 51000 Da (gel filtration) [Corynebacterium sp.]; 53000 Da (1 * 53000, SDS-PAGE) [Corynebacterium sp.]; 62000 Da (1 * 62000, SDS-PAGE) [Sus scrofa]; 66000 Da (gel filtration) [Sus scrofa]
pH optimum: 9.4 [Escherichia coli, Sus scrofa]; 9.5 [Sus scrofa, Corynebacterium sp., Lacticaseibacillus casei]

Schoo, M.M.J.; Pristupa, Z.B.; Vickers, P.J.; Scrimgeour, K.G. Folate analogues as substrates of mammalian folylpolyglutamate synthetase (1985), Cancer Res., 45, 3034-3041.
Organisms: Bos taurus, Rattus norvegicus
Substrates and products: ATP + aminopterin + Glu -> ADP + phosphate + aminopteryl-Glu [Rattus norvegicus, Bos taurus]; ATP + methotrexate + Glu -> ADP + phosphate + methotrexyl-Glu [Rattus norvegicus, Bos taurus]
KM: 0.025 mM for aminopterin [Bos taurus]; 0.1 mM for methotrexate [Bos taurus]
Source tissue: liver [Rattus norvegicus, Bos taurus]

Cossins, E.A.; Chan, P.Y. Folylpolyglutamate synthetase activities of Neurospora (1984), Phytochemistry, 23, 965-971.
Organisms: Neurospora crassa
Protein: wild type FGSC 853, mutant met-6, 35809 (FGSC 1330) and mutant mac, 65108 (FGSC 3609)
Substrates and products: folylpolyglutamate synthesis is not mediated by a single enzyme, but by at least two soluble enzymes which are products of the mac and met-6 loci respectively